zntR regulon
Escherichia coli K-12 MG1655, CoryneRegNet 7

Regulator gene: b3292, DNA-binding transcriptional activator ZntR

Activated targets (1):
- zntA (b3469), Zn(2(+))/Cd(2(+))/Pb(2(+)) exporting P-type ATPase: site ACTCTGGAGTCGACTCCAGAGT, experimental (RegulonDB)
